Complex: ADRA1B-EZR complex
Species: Homo sapiens
Database: CORUM
Description: Ezrin can directly interact with the alpha1b-adrenergic receptor through a polyarginine motif located on the C-tail of the receptor and this interaction contributes to receptor recycling to the plasma membrane (PMID: 16352594).
Functions: G protein-coupled receptor signaling pathway; adrenergic receptor signaling pathway; protein localization to plasma membrane
Cell line: HEK-293 cells
Purification: coimmunoprecipitation
Reference: PMID 16352594

Subunits (2):
- ADRA1B (adrenoceptor alpha 1B): Alpha-1B adrenergic receptor
- EZR (ezrin): Ezrin
